Apomorphine
Oryctolagus cuniculus, Comparative Toxicogenomics Database, MeSH D001058

Effects on cell and tissue processes:
- Apomorphine results in increased vasodilation, in Cardiovascular System (PMID 2429081)
